Text mining of the figure suggests these Homo sapiens genes: PTEN, TSC2, TSC1, MTOR, CTNNB1

Caption: Schematic representation and overview of PI3K/AKT/mTOR/PTEN signaling. Note that some critical pathways have been omitted for clarity.
Paper: Roles of PI3K/AKT/PTEN Pathway as a Target for Pharmaceutical Therapy. Satoru Matsuda, et al. Open Med Chem J. 2013;7:23-29. PMC3821079, F1
Pathway figure: Schematic representation and overview of PI3K/AKT/mTOR/PTEN signaling
